Olfr98 (MGI:MGI:2177481)
GO-CAM causal activity model. Organism: Mus musculus.

Annotated activities:
- Or1o3 acts causally upstream of or within G protein-coupled receptor signaling pathway [sequence alignment: PMID 14611657]
- Or1o3 acts causally upstream of or within sensory perception of smell [sequence alignment: PMID 14611657]
- Or1o3 has olfactory receptor activity [sequence alignment: PMID 14611657]
Other statements:
- Or1o3 (located in membrane) [sequence alignment: PMID 14611657]